Organism: Shewanella baltica (strain OS155 / ATCC BAA-1091)

Sub-pathway: biotin from 7,8-diaminononanoate
Step 2 of 2: Biotin synthase, gene bioB (Sbal_1758), UniProt A3D3F2, EC 2.8.1.6
  (4R,5S)-dethiobiotin + (sulfur carrier)-SH + 2 reduced [2Fe-2S]-[ferredoxin] + 2 S-adenosyl-L-methionine = (sulfur carrier)-H + biotin + 2 5'-deoxyadenosine + 2 L-methionine + 2 oxidized [2Fe-2S]-[ferredoxin] [RHEA:22060]
  Cofactors: [4Fe-4S] cluster, [2Fe-2S] cluster
  Evidence for the pathway: by sequence model

Pathway: biotin biosynthesis (cofactor biosynthesis) in Shewanella baltica (strain OS155 / ATCC BAA-1091).
